Hydralazine
organism not stated, Comparative Toxicogenomics Database, MeSH D006830

Interactions in context:
- Hydralazine inhibits the reaction [EDN1 protein results in increased abundance of Superoxides] (PMID 15302986)
- Hydralazine inhibits the reaction [EDN1 protein results in increased abundance of Thiobarbituric Acid Reactive Substances] (PMID 15302986)

Effects on cell and tissue processes:
- Hydralazine results in decreased DNA methylation, in CD4-Positive T-Lymphocytes (PMID 15286391)
- Hydralazine results in decreased DNA methylation (PMID 19501473)
- Hydralazine inhibits the reaction [EDN1 protein results in increased regulation of blood pressure], in Blood Vessels (PMID 15302986)
- Hydralazine results in increased vasodilation, in Blood Vessels (PMID 10945845, 11518847, 3159664)
- Hydralazine results in increased vasodilation, in Arteries (PMID 7058000)
